NC2 complex
Organism: Saccharomyces cerevisiae S288C
Source: CYC2008 curated catalogue

Subunits:
- BUR6
- NCB2

Method: Co-purification
References: PMID 8948634